phosphatidylethanolamine dihexadec-9enoyl (cpd15532) in ModelSEED biochemistry

formula C37H70NO8P, charge 0, mass 687.0

Synonyms: phosphatidylethanolamine (dihexadec-9enoyl, n-C16:1)

BiGG pe161

Formed in:
- ATP + hexadecenoate + 2-Acyl-sn-glycero-3-phosphoethanolamine hexadec-9-enoyl <=> PPi + AMP + phosphatidylethanolamine dihexadec-9enoyl (rxn07950, EC 2.3.1.40)
- H2O [inside] + ATP [inside] + phosphatidylethanolamine dihexadec-9enoyl [inside] => ADP [inside] + Phosphate [inside] + H+ [inside] + phosphatidylethanolamine dihexadec-9enoyl [outside] (rxn09077)
- 2 H+ + phosphatidylserine dihexadec-9-enoyl <=> CO2 + phosphatidylethanolamine dihexadec-9enoyl (rxn09201, EC 4.1.1.65)
Consumed in:
- 2 S-Adenosyl-L-methionine + phosphatidylethanolamine dihexadec-9enoyl <=> 2 S-Adenosyl-homocysteine + 3 H+ + cyclopropane phosphatidylethanolamine dihexadec-9,10-cyclo-anoyl (rxn08206, EC 2.1.1.79)
- kdo2-lipid a + phosphatidylethanolamine dihexadec-9enoyl <=> 1,2-Diacyl-sn-glycerol dihexadec-9-enoyl + phosphoethanolamine KDO(2)-lipid (A) (rxn09082)
- H2O + phosphatidylethanolamine dihexadec-9enoyl <=> H+ + hexadecenoate + 2-Acyl-sn-glycero-3-phosphoethanolamine hexadec-9-enoyl (rxn09134, EC 3.1.1.32)
- H2O + phosphatidylethanolamine dihexadec-9enoyl <=> H+ + hexadecenoate + 1-Acyl-sn-glycero-3-phosphoethanolamine hexadec-9-enoyl (rxn09155, EC 3.1.1.4)